Regulator: SPI1 (Spi-1 proto-oncogene)
Organism: Homo sapiens
Source: CollecTRI2 (part 1 of 2)
Regulator class: DNA-binding transcription factor
Content: signed links from curated resources and from text mining of abstracts (ExTRI2); counts in brackets are statements of an increase or a decrease

Activated targets (263):
- ACAP1: ExTRI2; PMID 36497434
- ACP5: ExTRI2, TRRUST, TFactS, SIGNOR, DoRothEA_A (11 up, 1 down); PMID 11481336, 17403896, 14584903, 14962802, 26117255, 19801646
- ADAMTS5 (ADAM metallopeptidase with thrombospondin type 1 motif 5): ExTRI2 (2 up, 0 down); PMID 38149721
- ADGRE1: ExTRI2 (2 up, 0 down); PMID 15611261
- ADIPOQ: ExTRI2; PMID 23749759
- AIF1: ExTRI2, TFactS (3 up, 0 down); PMID 11861656
- AKT1 (AKT serine/threonine kinase 1): ExTRI2; PMID 37539493, 38184171
- ALDH1A2: ExTRI2, GOA (5 up, 0 down); PMID 30413670
- ARHGDIB: ExTRI2; PMID 36138021
- ATG3 (autophagy related 3): ExTRI2; PMID 29743969
- ATG4D: ExTRI2; PMID 29743969
- BAK1 (BCL2 antagonist/killer 1): ExTRI2; PMID 36648591
- BAX: ExTRI2; PMID 36648591
- BCL2L1: ExTRI2 (4 up, 0 down); PMID 11278399, 19834061
- BCL6: ExTRI2, HTRI, TRRUST, TFactS, GOA, DoRothEA_A (5 up, 2 down); PMID 15892171, 19564417, 31000603, 25288399, 16841370
- BLNK: ExTRI2, NTNU Curated (2 up, 0 down); PMID 22956576
- BPI: ExTRI2, TRRUST, TFactS, DoRothEA_A; PMID 14623259, 20100814
- BTK: ExTRI2, TRRUST, TFactS, NTNU Curated, DoRothEA_A (8 up, 0 down); PMID 10362515, 20100814, 8934542, 25505273, 8562928, 16582106, 29467892
- BTN3A1: ExTRI2; PMID 34293829
- C1QA (complement C1q A chain): ExTRI2 (4 up, 0 down); PMID 25762996, 9462492, 35608913
- C1QB: ExTRI2; PMID 21862594
- CACNB3: ExTRI2 (2 up, 0 down); PMID 18288635
- CAMK1D (calcium/calmodulin dependent protein kinase ID): ExTRI2 (2 up, 0 down); PMID 14980499
- CAMP (cathelicidin antimicrobial peptide): ExTRI2; PMID 18657865, 30387140
- CBFB: ExTRI2 (3 up, 0 down); PMID 19825991
- CCL2: ExTRI2, TRRUST, GOA, CytReg (5 up, 1 down); PMID 24429361, 30456376, 16816106
- CCL20: ExTRI2; PMID 36650424
- CCL22: ExTRI2, GOA (5 up, 0 down); PMID 30718772
- CCL4: ExTRI2; PMID 35078433
- CCL5: ExTRI2, TRRUST, TFactS, CytReg, DoRothEA_A (5 up, 0 down); PMID 10760799, 16707500, 37716031, 7507961
- CCL7: ExTRI2 (3 up, 0 down); PMID 36118415, 16816106
- CCND2: ExTRI2; PMID 17051239
- CCR3: ExTRI2 (2 up, 0 down); PMID 27340386
- CCR7: ExTRI2, GOA (9 up, 1 down); PMID 31314592, 32297481
- CD14 (CD14 molecule): ExTRI2, SIGNOR, NTNU Curated, DoRothEA_A (7 up, 0 down); PMID 12393465, 18227805, 27695085, 17203216, 17762869
- CD209: ExTRI2, TFactS, GEREDB (7 up, 1 down); PMID 20100814, 16051608, 24389203, 19386588, 28002729
- CD33: ExTRI2, GOA, GEREDB, DoRothEA_A (3 up, 0 down); PMID 9734649, 11781392
- CD40: ExTRI2, TRRUST, TFactS, DoRothEA_A (5 up, 0 down); PMID 10823830, 11830590
- CD70: ExTRI2 (3 up, 0 down); PMID 37858743
- CD72 (CD72 molecule): ExTRI2, TFactS, GEREDB (2 up, 0 down); PMID 20100814, 9498769, 11466365
- CD86: ExTRI2, DoRothEA_A (7 up, 0 down); PMID 21119111, 37463943, 35078433
- CDK6: ExTRI2; PMID 19955566, 12833137
- CDKN1A: ExTRI2 (2 up, 1 down); PMID 18193090, 23212521, 21897363
- CDKN2B: ExTRI2; PMID 14976051
- CEBPA: ExTRI2 (5 up, 2 down); PMID 19825991, 18463231, 30550771, 29032174, 25938608, 25855601
- CEBPE: ExTRI2, GEREDB (3 up, 0 down); PMID 17562868
- CHEK1: ExTRI2; PMID 28415748
- CHIA: ExTRI2; PMID 26101328
- CHIT1: ExTRI2; PMID 17540774
- CIITA: ExTRI2, TFactS, DoRothEA_A (15 up, 2 down); PMID 20363966, 19502584, 27105023, 21216962, 21321116, 22112519, 15242870, 26417437 and 1 more
- CLEC4E: ExTRI2; PMID 37117184
- CLEC4G: ExTRI2, TRRUST, DoRothEA_A (8 up, 0 down); PMID 19111020, 7165556
- CLEC5A: ExTRI2 (4 up, 0 down); PMID 21094529, 34714913, 25452564, 37708916
- CLEC7A: ExTRI2 (10 up, 0 down); PMID 27306059, 20065023, 22696442, 28440496
- CRYGEP: ExTRI2; PMID 34938730
- CSF1: TRRUST, CytReg, GEREDB, DoRothEA_A (1 up, 1 down); PMID 9632776, 25574134, 12130514, 10080908, 9988737
- CSF1R: ExTRI2, TFactS, DoRothEA_A (29 up, 2 down); PMID 20100814, 8264604, 11673528, 9920760, 8628293, 17116688, 16455978, 27353657 and 20 more
- CSF2 (colony stimulating factor 2): ExTRI2, DoRothEA_A; PMID 1571554
- CSF2RA (colony stimulating factor 2 receptor subunit alpha): ExTRI2, TRRUST, TFactS, GEREDB, DoRothEA_A (4 up, 1 down); PMID 7565736, 20100814, 8777716, 21518930, 31560640
- CSF2RB: ExTRI2, TFactS (2 up, 0 down); PMID 20100814, 10453008, 9808557
- CSF3R: ExTRI2, TRRUST, TFactS, DoRothEA_A (4 up, 1 down); PMID 7964503, 10453008, 20100814, 8695841, 12130514, 16115123, 8777716, 9573007 and 1 more
- CST1: ExTRI2 (2 up, 0 down); PMID 37796690
- CTSE: ExTRI2, TFactS, DoRothEA_A (3 up, 0 down); PMID 11322887, 15100295, 18000662
- CTSK: ExTRI2, TRRUST, TFactS, GOA, DoRothEA_A (6 up, 1 down); PMID 15304486, 17403896, 17403683, 19288495, 29032174
- CTSS: ExTRI2, TRRUST, TFactS, DoRothEA_A (6 up, 0 down); PMID 16365419, 20100814
- CX3CL1: ExTRI2; PMID 35078433
- CXCL10: ExTRI2; PMID 35078433
- CXCL12: ExTRI2; PMID 38037991
- CXCL8: ExTRI2, CytReg (4 up, 0 down); PMID 25567680, 36650424, 14625302
- CXCL9: ExTRI2, CytReg (8 up, 0 down); PMID 20585034, 15959530
- CXCR1: ExTRI2, TRRUST, TFactS, DoRothEA_A (4 up, 0 down); PMID 9867862, 20100814, 16115123
- CYBA: ExTRI2, GEREDB (3 up, 0 down); PMID 11241298, 33052238
- CYBB: ExTRI2, HTRI, TRRUST, TFactS, DoRothEA_A (21 up, 2 down); PMID 9593745, 11926990, 10233904, 10570299, 9600921, 15067074, 11241298, 11483597
- DAB2: ExTRI2, DoRothEA_A; PMID 11823414
- DAPK2: ExTRI2, TRRUST, DoRothEA_A (2 up, 0 down); PMID 24038216
- DCSTAMP: ExTRI2, NTNU Curated (2 up, 0 down); PMID 21990371, 17402846
- DEFA1: ExTRI2 (2 up, 0 down); PMID 16709851, 15203286
- DGCR8: ExTRI2; PMID 35945192
- DPYD: ExTRI2; PMID 27578004
- EBF1: ExTRI2, Pavlidis2021 (3 up, 1 down); PMID 17101802, 15469848, 16464566, 16301746, 29669755
- EBI3: ExTRI2, TFactS, CytReg (3 up, 0 down); PMID 15728491
- EDN1: ExTRI2; PMID 16816106
- EGR2: ExTRI2, SIGNOR, DoRothEA_A (3 up, 0 down); PMID 16923394, 21897363
- ELANE (elastase, neutrophil expressed): ExTRI2, TRRUST, TFactS, GEREDB, NTNU Curated, DoRothEA_A (4 up, 0 down); PMID 14732495, 16247445, 9192779, 8756629, 9689920, 20864248, 8035830
- EPX: ExTRI2 (2 up, 0 down); PMID 12515729
- ERAP2: ExTRI2, TRRUST, GEREDB, DoRothEA_A; PMID 15691326
- ESM1: ExTRI2 (3 up, 0 down); PMID 36117773
- FASLG (Fas ligand): ExTRI2; PMID 32128906
- FCER1A: ExTRI2, TRRUST, SIGNOR, Pavlidis2021, DoRothEA_A (11 up, 1 down); PMID 11971001, 24639354, 18629488, 33443066, 36368013, 23534406, 18680724
- FCER2: ExTRI2, GEREDB (4 up, 1 down); PMID 21057087, 36650424
- FCGR1A: ExTRI2, TRRUST, TFactS, SIGNOR, DoRothEA_A (18 up, 0 down); PMID 10820245, 14734612, 20100814, 12393465, 8035786, 12130529, 8916938, 8777716
- FCGR2A: ExTRI2 (2 up, 0 down); PMID 12896880, 28002729
- FCGR2B: ExTRI2 (2 up, 0 down); PMID 16887979, 33446637
- FCGR3A: ExTRI2 (4 up, 0 down); PMID 8070412, 28681454, 34714913
- FCRL6: SIGNOR (2 up, 0 down); PMID 12695521
- FES: ExTRI2, TRRUST, TFactS, DoRothEA_A (2 up, 0 down); PMID 7624145, 8657143, 10196196
- FGL2: ExTRI2 (2 up, 0 down); PMID 16709865
- FLI1: ExTRI2, TRRUST, TFactS, SIGNOR, GEREDB, DoRothEA_A (7 up, 0 down); PMID 10523830, 20100814, 9858537, 16626682, 23056458
- FN1: ExTRI2; PMID 36299239
- FOLR2: ExTRI2 (3 up, 0 down); PMID 32532019
- GLA: ExTRI2; PMID 11369700
- GPX4 (glutathione peroxidase 4): ExTRI2 (4 up, 0 down); PMID 37517591
- GRAP2: ExTRI2; PMID 15936902
- H19: ExTRI2; PMID 33478972
- HHIP: ExTRI2; PMID 22381139
- HK2: ExTRI2; PMID 37539493
- HK3: ExTRI2 (3 up, 0 down); PMID 22498738
- HOTAIRM1 (HOXA transcript antisense RNA, myeloid-specific 1): ExTRI2 (6 up, 0 down); PMID 27146823
- ICAM1: ExTRI2, TFactS, DoRothEA_A; PMID 9572487
- ID2: ExTRI2; PMID 11869688
- IFI16: ExTRI2; PMID 34695651
- IFI6: ExTRI2; PMID 36993393
- IFIH1: ExTRI2; PMID 34695651
- IFIT3: ExTRI2, HTRI, TRRUST, DoRothEA_A (4 up, 0 down); PMID 21176776
- IFNA1: ExTRI2; PMID 24155397
- IFNB1: ExTRI2, CytReg (6 up, 1 down); PMID 21228327, 24155397, 28368411, 34695651, 26592194
- IFNG (interferon gamma): ExTRI2; PMID 28448751
- IGHD: ExTRI2; PMID 11124259, 14993928, 14644098
- IGHE: ExTRI2 (3 up, 0 down); PMID 10510379
- IL10: ExTRI2, HTRI, CytReg (5 up, 2 down); PMID 20072143, 12424622, 25567680, 19592658, 18843277, 21368229
- IL12RB1: ExTRI2, TFactS (2 up, 0 down); PMID 15345588
- IL18: ExTRI2, TRRUST, CytReg (10 up, 0 down); PMID 14991611, 10438937, 12393686
- IL1B: ExTRI2, TRRUST, TFactS, CytReg, NTNU Curated, DoRothEA_A (66 up, 5 down); PMID 17386941, 10801783, 17283046, 9376596, 18173740, 10328874, 10453013, 18566416 and 24 more
- IL1RN: ExTRI2, TFactS, CytReg (7 up, 0 down); PMID 20100814, 20032313, 17316994, 9727052, 12423202
- IL2: ExTRI2; PMID 28448751
- IL3: ExTRI2, TFactS; PMID 1571554
- IL4: ExTRI2, TFactS, CytReg (4 up, 0 down); PMID 21957289, 19592658, 37984154, 8052653
- IL5: ExTRI2, TRRUST, TFactS, DoRothEA_A (2 up, 3 down); PMID 19487701, 26361334
- IL6: ExTRI2, CytReg, GEREDB, NTNU Curated (10 up, 5 down); PMID 25567680, 19502584, 15013752, 18680724, 23509362, 36072552, 27932520, 27866912 and 5 more
- IL7: ExTRI2; PMID 11313251
- IL7R (interleukin 7 receptor): ExTRI2, NTNU Curated (4 up, 0 down); PMID 11869689, 17392277, 38058209, 12690287, 15032574, 16301746, 15867576, 15469848
- IL9: ExTRI2, CytReg, GEREDB (19 up, 0 down); PMID 22904310, 20431622, 36637217, 31932499, 11254706, 12036891, 29233972, 25746972 and 5 more
- IRAK3: ExTRI2; PMID 16917076
- IRF4 (interferon regulatory factor 4): ExTRI2 (5 up, 5 down); PMID 28368411, 28338898, 10714679, 16272311
- IRF7: ExTRI2 (2 up, 1 down); PMID 28481873, 28368411
- IRF8: ExTRI2 (5 up, 0 down); PMID 35388006, 20405120, 23623495, 24810486, 26054719, 37254854, 28650480, 26343801
- ISG15: ExTRI2 (2 up, 0 down); PMID 36993393, 12055236
- ITGA2B: ExTRI2, TRRUST, TFactS, GEREDB, DoRothEA_A (2 up, 0 down); PMID 9305885
- ITGAM: ExTRI2, TRRUST, TFactS, SIGNOR, GEREDB, DoRothEA_A (23 up, 0 down); PMID 15163413, 8095266, 9295016, 20100814, 12393465, 19502584, 11673528, 9920760 and 15 more
- ITGAX: ExTRI2, TRRUST, GOA, GEREDB, DoRothEA_A (12 up, 4 down); PMID 9295016, 7678251, 19502584, 28338898, 23284905, 9250811, 15611261
- ITGB2: ExTRI2, TRRUST, TFactS, DoRothEA_A (12 up, 0 down); PMID 9295016, 8670251, 20100814, 7846055, 11889125, 1350225, 24703937, 10542290 and 4 more
- JCHAIN: ExTRI2, TRRUST, TFactS, NTNU Curated, DoRothEA_A (3 up, 0 down); PMID 8406004, 20100814, 9748293, 19467243, 7609733
- JDP2: GOA; PMID 20139074
- JUN: SIGNOR (2 up, 0 down); PMID 17041602
- JUNB: ExTRI2 (3 up, 1 down); PMID 36706943, 34921867, 17157786
- KIT: ExTRI2, GEREDB (3 up, 1 down); PMID 15032574, 28442062, 24445817, 10438716, 14688320, 15611261
- KITLG: ExTRI2; PMID 11313251
- KLF4: ExTRI2, IntAct (2 up, 0 down); PMID 17762869, 25749660, 24695324
- KRT20: ExTRI2 (3 up, 0 down); PMID 31669559, 11226004, 22843692, 9354667, 15892171, 29284783
- LBR: ExTRI2; PMID 27342846
- LGALS9: ExTRI2; PMID 36531216
- LILRA2: ExTRI2; PMID 14662864
- LILRB2: ExTRI2; PMID 14662864
- LILRB3: NTNU Curated; PMID 21555536
- LIMD1 (LIM domain containing 1): ExTRI2 (2 up, 0 down); PMID 21402070
- LMO2: ExTRI2, GEREDB; PMID 17361224, 19171877
- LY96 (lymphocyte antigen 96): ExTRI2, DoRothEA_A (6 up, 0 down); PMID 36993393, 19632992
- MAP1S: ExTRI2 (2 up, 0 down); PMID 25043887
- MAPK8: ExTRI2; PMID 22454293
- MBP: ExTRI2 (4 up, 0 down); PMID 12515729, 12202480
- MEIS1 (Meis homeobox 1): ExTRI2, SIGNOR (6 up, 0 down); PMID 26622774, 24445817
- MIR142: ExTRI2 (3 up, 1 down); PMID 23509362, 27480083
- MIR148A: ExTRI2; PMID 32213710
- MIR191 (microRNA 191): ExTRI2 (2 up, 0 down); PMID 25094047
- MIR222HG: ExTRI2 (3 up, 0 down); PMID 37351164
- MIR223: ExTRI2, GEREDB (2 up, 0 down); PMID 19059913, 17482553, 34239357
- MIR342: ExTRI2; PMID 19151778
- MIR34A: ExTRI2; PMID 29162670
- MNDA: ExTRI2, TRRUST, TFactS, DoRothEA_A; PMID 8809111, 36101427, 9136080
- MPO: ExTRI2, TFactS, DoRothEA_A (3 up, 1 down); PMID 20100814, 8855267, 10397723, 8777716, 21937699, 12032776
- MRC1: ExTRI2, TFactS (3 up, 0 down); PMID 20100814, 35766490, 12896880, 33446637
- MS4A2 (membrane spanning 4-domains A2): ExTRI2 (2 up, 0 down); PMID 31501274, 24639354
- MTOR (mechanistic target of rapamycin kinase): ExTRI2; PMID 38184171
- NCF1: ExTRI2, TFactS, DoRothEA_A (3 up, 0 down); PMID 20100814, 9211934, 10542290, 16115123, 22454293, 11241298
- NCF2: ExTRI2, TRRUST, DoRothEA_A (9 up, 0 down); PMID 10570299, 20025940, 11483597, 15717686
- NCF4: ExTRI2, TFactS, GEREDB, DoRothEA_A; PMID 20100814, 12036891, 22454293
- NECTIN2: ExTRI2; PMID 22381139
- NF1: ExTRI2, TFactS (3 up, 0 down); PMID 17200120
- NFATC1: ExTRI2 (4 up, 0 down); PMID 26117255, 29619268
- NFKB1 (nuclear factor kappa B subunit 1): ExTRI2, TFactS; PMID 25733685
- NLRC4: ExTRI2; PMID 26362438, 30368901
- NLRP3: ExTRI2 (4 up, 0 down); PMID 33897697, 30368901
- NMT1: ExTRI2; PMID 36967718
- NOS2: ExTRI2; PMID 21937699
- NOX4: ExTRI2 (2 up, 0 down); PMID 33052238
- NR0B2: ExTRI2 (4 up, 0 down); PMID 26466521, 16731906
- NR1I2: ExTRI2, Pavlidis2021 (2 up, 0 down); PMID 25265064
- NR4A1: ExTRI2, GOA (2 up, 0 down); PMID 31146003
- OAS1: ExTRI2, GOA (2 up, 0 down); PMID 28481873
- OGA (O-GlcNAcase): ExTRI2; PMID 18680724
- OLFM4: ExTRI2; PMID 14962908
- OSCAR: ExTRI2, SIGNOR, GEREDB (10 up, 0 down); PMID 16046394, 12695521, 16109714
- P2RY10: ExTRI2, TRRUST, DoRothEA_A; PMID 10567398
- PARP9: ExTRI2 (3 up, 0 down); PMID 31774223
- PDCD1LG2: ExTRI2 (6 up, 0 down); PMID 32611724, 28002729
- PDLIM7: ExTRI2 (6 up, 0 down); PMID 7983717, 7988559, 10799590
- PEBP1: TRRUST; PMID 9334192
- PFKFB3 (6-phosphofructo-2-kinase/fructose-2,6-biphosphatase 3): ExTRI2; PMID 29511345
- PIK3CG: ExTRI2; PMID 12444140
- PLAGL2: ExTRI2; PMID 20025940
- PLAU: ExTRI2, TFactS, GEREDB (6 up, 0 down); PMID 9743289
- PLEK: ExTRI2 (7 up, 0 down); PMID 9211934, 10542290, 14654241, 12732216, 27829444, 24500526
- PPBP: ExTRI2, TFactS, DoRothEA_A (4 up, 0 down); PMID 20100814, 9334192
- PPP1CA: ExTRI2; PMID 28415748
- PRG2: ExTRI2, TRRUST; PMID 12202480
- PRTN3: ExTRI2, TRRUST, TFactS, DoRothEA_A (2 up, 0 down); PMID 10677505, 20100814, 8943304, 11290610
- PTEN: ExTRI2 (2 up, 0 down); PMID 27626703
- PTGDS: ExTRI2 (5 up, 0 down); PMID 19181746
- PTGIR: ExTRI2, HTRI, TRRUST, DoRothEA_A (2 up, 0 down); PMID 19118563, 22381139
- PTGS2: ExTRI2, TFactS (7 up, 0 down); PMID 18485892, 14966110, 18025233, 21937699
- PTPN6: ExTRI2 (3 up, 0 down); PMID 17218319
- PTPRC (protein tyrosine phosphatase receptor type C): ExTRI2, TFactS, GEREDB, DoRothEA_A (6 up, 0 down); PMID 20100814, 11114304, 16616894, 15469848, 27829444
- REL: ExTRI2, TFactS, DoRothEA_A (4 up, 0 down); PMID 11672537, 8666258
- RETNLB: ExTRI2; PMID 26101328
- RIGI: ExTRI2; PMID 34695651
- RNASE2: ExTRI2, HTRI, TRRUST, DoRothEA_A (2 up, 0 down); PMID 9490699
- RNF2: ExTRI2 (3 up, 0 down); PMID 36198346
- RTN1: ExTRI2 (2 up, 0 down); PMID 34062006
- RUNX1: ExTRI2, DoRothEA_A; PMID 19339695, 30429596, 34244229
- S100A8: ExTRI2 (5 up, 0 down); PMID 34099591, 36299239
- S100A9 (S100 calcium binding protein A9): ExTRI2 (5 up, 0 down); PMID 34099591, 28063140, 12096031
- SCD: ExTRI2; PMID 36145135
- SIGLEC9: ExTRI2 (2 up, 0 down); PMID 36688997
- SLC26A3 (solute carrier family 26 member 3): ExTRI2; PMID 7935445
- SNHG6: ExTRI2 (2 up, 0 down); PMID 32590190
- SPI1: TFactS, SIGNOR, NTNU Curated (2 up, 0 down); PMID 20100814, 15767686, 7478579, 12032776
- SPP1: ExTRI2; PMID 11290591
- SRCAP: ExTRI2; PMID 14647536
- ST8SIA1: ExTRI2 (3 up, 0 down); PMID 34738863
- SULT2A1: ExTRI2 (2 up, 0 down); PMID 22824976
- SYK: ExTRI2 (2 up, 0 down); PMID 28399410, 29386516, 16304050
- SYT1 (synaptotagmin 1): ExTRI2; PMID 33970748
- TACSTD2: ExTRI2; PMID 22562244
- TAL2: ExTRI2, SIGNOR (2 up, 0 down); PMID 24086757
- TEC: ExTRI2, TFactS (2 up, 0 down); PMID 9177279
- TFPT: ExTRI2; PMID 11700047
- TGFB1: ExTRI2; PMID 36299239
- THBD: ExTRI2; PMID 36462734
- THPO: GEREDB; PMID 9305885
- TIMP1: ExTRI2 (2 up, 0 down); PMID 38032469
- TLR2: ExTRI2; PMID 28440496
- TLR4 (toll like receptor 4): ExTRI2, TRRUST, TFactS, GEREDB, NTNU Curated, DoRothEA_A (29 up, 3 down); PMID 16785240, 20956019, 10734131, 20100814, 24155397, 11673528, 18485892, 35559389 and 15 more
- TLR5: ExTRI2; PMID 37277671
- TMEFF1: ExTRI2 (3 up, 0 down); PMID 35771155
- TNF: ExTRI2, TRRUST, TFactS, CytReg, DoRothEA_A (18 up, 1 down); PMID 10748079, 8998076, 25567680, 19646961, 18802049, 28683581, 35104574, 36650424 and 5 more
- TNFRSF11A: ExTRI2, TRRUST, GEREDB (3 up, 0 down); PMID 16083856, 18759249
- TNFSF10: ExTRI2, GOA, CytReg, NTNU Curated (9 up, 1 down); PMID 28481873, 19749795
- TNFSF13B: ExTRI2 (2 up, 0 down); PMID 28683581
